MNXR134208: Glutamate 5-kinase

Reaction: 2 H(+) (MNXM1) + ATP (MNXM3) + L-glutamate (MNXM741173) = ADP (MNXM40333) + D-alpha-glutamyl phosphate (MNXM8487)
Mass and charge balanced.

The same reaction in each source database:
- ModelSEED rxn00180 (Glutamate 5-kinase; PRO1): ATP + L-Glutamate = ADP + alpha-D-Glutamyl phosphate
